MIR7843 (Homo sapiens): relations recorded in Comparative Toxicogenomics Database

MIR7843 is affected by 17beta-estradiol [PMID 30328349].